# CAN
Organism: Arabidopsis thaliana

Ligands in cell-cell communication lists:
1. CYSB: listed by PlantPhoneDB; from STRING; from IntAct